Type: protein
Organism: Homo sapiens

Targets:
1. [this protein] is a component of OST-A complex (complex). PMID 31831667
2. [this protein] is a component of OST-B complex (complex). PMID 31831667

Regulator: RPN2
Identifier: P04844
Protein name: Dolichyl-diphosphooligosaccharide--protein glycosyltransferase subunit 2